Organism: Fervidobacterium nodosum Rt17-B1
Source: RegPrecise 3
Regulator type: Transcription factor
Regulation mode: repressor
Size: 5 genes in 2 operons
Method: comparative genomics reconstruction; positions are relative to the first gene's start codon

Regulated operons:
Operon hydC-hydB
  Site: TTGTGAAAAAAATAACGT at -125 (score 5.8)
  hydC (Fnod_0227): Fe-hydrogenase, gamma subunit, FeS cluster containing
  hydB (Fnod_0226): Fe-hydrogenase, beta subunit, FeS cluster, FMN, NAD(P)H dehydrogenase activity
Operon TM1420-TM1421-TM1423
  Site: TCGTGAAATAATTAACGA at -52 (score 6)
  TM1420 (Fnod_0319): Fe-hydrogenase, thioredoxin subunit, 2Fe-2S cluster binding protein
  TM1421 (Fnod_0318): Fe-hydrogenase, 2Fe-2S iron-sulfur cluster binding protein
  TM1423 (Fnod_0317): predicted protein serine/threonine phosphatase

Regulon: Rex1 regulon
Biological process: Energy metabolism
Effector: NADH
Regulator family: Rex
Regulator locus tag: Fnod_0224
Regulog: Rex1 - Thermotogales
